Pentose phosphate pathway in Porphyromonas gingivalis (strain ATCC BAA-308 / W83)

Class: Carbohydrate degradation

Sub-pathway: D-glyceraldehyde 3-phosphate and beta-D-fructose 6-phosphate from D-ribose 5-phosphate and D-xylulose 5-phosphate (non-oxidative stage)
Step 2 of 3: Transaldolase, gene tal (PG_0230), UniProt Q7MXG0, EC 2.2.1.2
  D-sedoheptulose 7-phosphate + D-glyceraldehyde 3-phosphate = D-erythrose 4-phosphate + beta-D-fructose 6-phosphate [RHEA:17053]
  Location: Cytoplasm
  Evidence for the pathway: by sequence model
